EPRS1 (Homo sapiens): relations recorded in HumanCyc
Pathway Commons derived these pairs by rule from the database's reactions. Any PMIDs belong to those reactions, and may not test the pair.

EPRS1 catalyses a step that follows the step catalysed by AADAT [PMID 12126930, 18620547]; AASS [PMID 235294, 1169916, 10775527]; ABAT [PMID 7851425, 11238307]; ALDH4A1 [PMID 3944130, 8621661, 22516612]; ASNS [PMID 2564390, 8188258]; BCAT1 [PMID 6933702, 8188258, 16141215]; BCAT2 [PMID 6933702, 11170829]; CAD [PMID 19472, 4684686, 8188258, 8619816]; CISD1 [PMID 36194135]; CTPS1 [PMID 8188258, 10899599, 16179339, 16820675]; CTPS2 [PMID 8188258, 10899599, 16179339, 16820675]; FTCD [PMID 7901203, 8188258, 10773664, 12815595]; GFPT1 [PMID 1460020, 8188258, 10198162, 11842094, 21310273]; GFPT2 [PMID 1460020, 8188258, 10198162, 21310273]; GGT5 [PMID 9080, 19463, 2573352, 8188258, 8813074, 17924658 and 4 more]; GLS [PMID 10719215]; GLS2 [PMID 17267261]; GMPS [PMID 7706277, 8089153, 8188258, 23816837]; GOT1 [PMID 2241899, 3346220, 7113743, 7460273, 8188258, 11443076 and 2 more]; GOT1L1; GOT2 [PMID 17442055, 21998747]; GPT [PMID 1931970]; GPT2 [PMID 11863375]; KYAT1 [PMID 15606768]; KYAT3.
EPRS1 catalyses a step that follows the step catalysed by NADSYN1 [PMID 8188258, 12547821]; OPLAH [PMID 8188258, 9516961, 21651516]; PFAS [PMID 8110788, 8188258, 18388293]; PPAT [PMID 762062, 4348202, 4726295, 8106516, 8188258, 8380692 and 1 more]; PSAT1 [PMID 12633500]; PYCR1 [PMID 1556743, 1730675, 1988429, 2227938, 3290852, 8188258 and 1 more]; PYCR2 [PMID 1556743, 1988429, 2227938, 2722838, 3290852, 8188258]; PYCR3 [PMID 1556743, 1988429, 2227938, 2722838, 3290852, 8188258 and 1 more]; SLC1A1 [PMID 7914198, 8188258, 11242046, 16116111, 24578174]; SLC1A2 [PMID 7521911, 8188258, 11242046, 14730707, 16116111, 24578174]; SLC1A3 [PMID 8188258, 11242046, 14730707, 16116111, 24578174]; SLC1A6 [PMID 8188258, 11242046, 16116111, 24578174]; SLC36A1 [PMID 1556743, 1988429, 2227938, 3290852, 8188258, 12809675]; SLC6A7 [PMID 1556743, 1988429, 2227938, 3290852, 7651355, 8188258]; TAT [PMID 6128088, 7999802, 8188258, 16602095, 16640556, 21153519].
EPRS1 catalyses a step that precedes the step catalysed by AK1 [PMID 1556743, 1988429, 2227938, 3290852, 8188258]; AK2 [PMID 1556743, 1988429, 2227938, 3290852, 5484814, 6182143 and 9 more]; AK3 [PMID 1556743, 1988429, 2227938, 3290852, 8188258]; AK4 [PMID 1556743, 1988429, 2227938, 3290852, 8188258]; AK5 [PMID 1556743, 1988429, 2227938, 3290852, 8188258, 10215863]; AK7 [PMID 1556743, 1988429, 2227938, 3290852, 8188258]; AK8 [PMID 1556743, 1988429, 2227938, 3290852, 8188258]; AMPD1 [PMID 1429593, 1556743, 1988429, 2227938, 3290852, 8052601 and 9 more]; AMPD2 [PMID 1429593, 1556743, 1988429, 2227938, 3290852, 7646062 and 11 more]; AMPD3 [PMID 1429593, 1556743, 1988429, 2227938, 3290852, 8052601 and 9 more]; NT5C1A [PMID 1556743, 1988429, 2227938, 3290852, 8188258, 8967393 and 1 more]; NT5C1B [PMID 1556743, 1988429, 2227938, 3290852, 8052601, 8078941 and 9 more]; NT5C2 [PMID 1556743, 1988429, 2227938, 3290852, 8188258]; NT5C3A [PMID 1556743, 1988429, 2227938, 3290852, 8188258]; NT5E [PMID 1556743, 1988429, 2227938, 3290852, 8188258].